# Potassium voltage-gated channel subfamily KQT member 4 (gene KCNQ4, UniProt P56696, HMDBP10849, locus 1p34); also called KQT-like 4, Potassium channel subunit alpha KvLQT4, Voltage-gated potassium channel subunit Kv7.4

Organism: Homo sapiens
Location: Multi-pass membrane protein; Basal cell membrane
General function: Involved in ion channel activity
Specific function: Probably important in the regulation of neuronal excitability. May underlie a potassium current involved in regulating the excitability of sensory cells of the cochlea. KCNQ4 channels are blocked by linopirdin, XE991 and bepridil, whereas clofilium is without significant effect. Muscarinic agonist oxotremorine-M strongly suppress KCNQ4 current in CHO cells in which cloned KCNQ4 channels were coexpressed with M1 muscarinnic receptors
Domains: Ion_trans (PF00520), KCNQ_channel (PF03520)

## Associated metabolites
Potassium

## Gene Ontology
Component: cell part; voltage-gated potassium channel complex; potassium channel complex; cation channel complex; ion channel complex; macromolecular complex; protein complex; membrane
Function: transporter activity; voltage-gated potassium channel activity; potassium channel activity; cation channel activity; ion channel activity; ion transmembrane transporter activity; substrate-specific transmembrane transporter activity; transmembrane transporter activity
Process: monovalent inorganic cation transport; potassium ion transport; establishment of localization; transmembrane transport; cation transport; ion transport; transport

## References
PMID 16710414, PMID 10713961, PMID 10025409, PMID 11245603, PMID 10369879, PMID 10571947, PMID 10925378